ZMYND8: pathway-derived functional interactions
Reactome functional interaction network. Organism: Homo sapiens.

- ZMYND8 is acted on by [expression control] CTCF, EP300, FOXA1, FOXA2, GATA1, GATA2, GATA3, HNF4G, JUND, MAX, MYC, NANOG, POU5F1, PPARGC1A, RAD21, RXRA, SP1, TAF1, TAL1, TCF12, YY1.